MIC10 (SGD:S000007547)
GO-CAM causal activity model. Organism: Saccharomyces cerevisiae S288C.

Annotated activities:
- MIC10 has mitochondrial proton-transporting ATP synthase complex binding; occurs in mitochondrial crista junction; part of cristae formation [PMID 35081352]
- MIC10 acts causally upstream of or within membrane bending (part of cristae formation; occurs in mitochondrial inner membrane) [PMID 25955211]
- MIC10 acts in cristae formation [PMID 22009199]
Other statements:
- MIC10 (located in mitochondrial crista junction) [PMID 22009199]
- MIC10 (located in mitochondrion) [PMID 16823961]
- MIC10 (part of MICOS complex) [PMID 21944719]